LUC7 (SGD:S000002245)
Organism: Saccharomyces cerevisiae S288C
Type: Gene Ontology causal activity model

Annotated activities:
- LUC7 has mRNA binding [PMID 17726058]
- LUC7 acts in mRNA splice site recognition [PMID 10500099]
- LUC7 has zinc ion binding [PMID 30358795]
Other statements:
- LUC7 (located in cytosol) [PMID 22932476]
- LUC7 (located in nucleus) [PMID 22932476]
- LUC7 (part of U1 snRNP) [PMID 10500099]
- LUC7 (part of U2-type prespliceosome) [PMID 16618970]